Organism: Homo sapiens

Regulation collected from pathway and interaction resources:
- MYC (Myc proto-oncogene protein) inhibits [this gene product] [SPIKE; PMID 17093053]
- FOXP3 (Forkhead box protein P3) regulates transcription of [this gene product] [HTRIdb; PMID 20554955]
- hsa-miR-1178-3p targets the mRNA of [this gene product] [miRTarBase; PMID 32059341]
- Binding partners, no direction known: HRAS [HPRD, InnateDB; PMID 12732644]; KRAS [HPRD, InnateDB, SPIKE; PMID 12732644, 17145710]; STK3 [HINT, HuRI, IntAct; PMID 20920251, 24255178, 24366813, 32707033, 33961781, 25416956, 32296183]; STK4 [HINT, IntAct; PMID 20562859, 20920251, 24255178, 24366813, 33961781, 35271311]

Intercellular roles and location: intracellular

Target: RASSF2
Identifier: P50749
Protein name: Ras association domain-containing protein 2